Organism: Bacillus licheniformis DSM 13
Source: RegPrecise 3
Regulator type: Transcription factor
Regulation mode: repressor
Size: 1 genes in 1 operons
Method: comparative genomics reconstruction; positions are relative to the first gene's start codon

Regulated operons:
- bglC. Site: TCTGAAACGCGTTTCATA at -69 (score 6.6). Genes: bglC (BLi00387): Aryl-phospho-beta-D-glucosidase (EC 3.2.1.86).

Regulon: BglZ regulon
Biological process: Beta-glucosides utilization
Effector: Beta-glucoside
Regulator family: LacI
Regulator locus tag: BLi01596
Regulog: BglZ - Bacillales
